MNXR172767: prostaglandin-endoperoxide synthase

Reaction: Reduced acceptor (MNXM1102420) + (6Z,9Z,12Z)-octadecatrienoate (MNXM3995) + 2 O2 (MNXM735438) = Unknown (MNXM1104963) + Acceptor (MNXM8975) + H2O (WATER)
Not balanced or not checked.
Compounds:
- Reduced acceptor (MNXM1102420; sabiorkM:3063)
- (6Z,9Z,12Z)-octadecatrienoate (MNXM3995; chebi:32391), C18H29O2, charge -1, SMILES CCCCC/C=C\C/C=C\C/C=C\CCCCC(=O)[O-]
- O2 (MNXM735438; chebi:15379), O2, charge 0, SMILES O=O
- Unknown (MNXM1104963; sabiorkM:7)
- Acceptor (MNXM8975; keggC:C00028)
- H2O (WATER; mnx:WATER), H2O, charge 0, SMILES [H]O[H]
EC numbers: 1.14.99.1 (prostaglandin-endoperoxide synthase)

The same reaction in each source database:
- SABIO-RK 14965: 2 O2 + gamma-Linolenic acid + Reduced acceptor = Unknown + H2O + Acceptor
